(+)-cis-Isopulegone (cpd08748) in ModelSEED biochemistry

formula C10H16O, charge 0, mass 152.0; SMILES C=C(C)[C@H]1CC[C@@H](C)CC1=O; InChIKey RMIANEGNSBUGDJ-RKDXNWHRSA-N

Synonyms: (2R,5R)-5-methyl-2-(prop-1-en-2-yl)cyclohexan-1-one; (2R,5R)-isopulegone

KEGG C11951; MetaCyc CPD-4941; ChEBI 37047

Formed in:
- NADPH + H+ + Isopiperitenone <=> NADP + (+)-cis-Isopulegone (rxn14271, EC 1.3.1.82)
- NADPH + H+ + (-)-Isopiperitenone <=> NADP + (+)-cis-Isopulegone (rxn39714, EC 1.3.1.82)
Consumed in:
- (+)-cis-Isopulegone => 2 H+ + Isopiperitenone (rxn04279)
- (+)-cis-Isopulegone => Pulegone (rxn04280)
- NADP + H+ + (+)-cis-Isopulegone <=> NADPH + Pulegone (rxn24056)